biofilm protein TabA
KEGG ortholog K19334
Symbol: tabA

[Genes in model organisms]
Escherichia coli K-12 MG1655: tabA
